Sphingosine-1-phosphate (S1P)-mediated regulation of vascular tone
Sphingosine-1-phosphate and modulation of vascular tone. Junsuke Igarashi, et al. Cardiovasc Res. 2009 May 1;82(2):212-220. PMC2674011, F1

Sphingosine-1-phosphate (S1P)-mediated regulation of vascular tone. The figure shows a schematic representation of how stimulation of the vascular wall with S1P may lead to modulation of vascular tone. Vascular endothelial cells (ECs) express sphingosine kinases (SphK) that catalyse ATP-dependent phosphorylation of sphingosine (Sph) to produce S1P. S1P phosphatases dephosphorylate S1P back into sphingosine. Endothelial cells actively produce and release S1P into blood stream and appear to represent a major source of S1P in vivo, with red blood cells, and to a lesser extent, blood platelets also producing significant quantities of S1P. S1P metabolized by vascular smooth muscle cells (VSMCs) may modulate vascular tone as well. In blood, S1P is highly protein-bound and can be found in lipid–protein complexes with high-density lipoproteins (HDLs) or serum albumin. S1P binds to and activates S1P receptors expressed on endothelial cell surface, including S1P1 as well as S1P3 receptor subtypes. In other cell types, S1P has been found also to have intracellular sites of action, but cell surface receptors appear to modulate the principal responses to S1P in vascular cells. Ligand binding of endothelial cell S1P receptors modulates numerous downstream effect or molecules as summarized in the main text, under the control of the small GTP-binding cytoskeleton signalling protein Rac1. These S1P receptor-activated signalling events can lead to the activation of the endothelial isoform of nitric oxide synthase (eNOS), leading to the synthesis of the important vascular messenger molecule nitric oxide (NO). Endothelial cell-derived nitric oxide diffuses to vascular smooth muscle cells, where it binds with and activates the soluble isoform of guanylate cyclase (sGC), which in turn produces the messenger molecule cGMP. cGMP is the key determinant of the vasorelaxation responses evoked by S1P actions in the endothelium. In contrast, S1P is also able to bind with and activate S1P receptors expressed on the surface of vascular smooth muscle cells, including the S1P2 as well as S1P3 receptor subtypes. In vascular smooth muscle cells, ligand binding of S1P receptors leads to the activation of the small G-protein RhoA and its effector molecules, including Rho-associated protein kinase (ROK), as well as some isoforms of protein kinase C (PKC). Activation of the RhoA/ROK/PKC pathway by vascular smooth muscle cells S1P receptors ultimately leads to vasoconstriction responses by mechanisms summarized in the main text. Thus, the overall effects of S1P of blood vessels in regulation of vascular tone take place in a highly context-dependent manner based on the balance responses modulated by endothelial cells vs. vascular smooth muscle cells, and the differential roles of Rac1/NO/cGMP vs. RhoA/ROK/PKC pathways. The effects of S1P on vascular tone can vary significantly between different vascular beds and different animal species; key experimental variables can influence S1P-mediated vascular responses, as vasoconstriction and vasorelaxation responses can be importantly affected by the S1P concentrations being studied, the specific S1P receptor subtype expression profiles present under different conditions, as well as other factors. See text for more details.
